MNXR169038: reaction in the MetaNetX namespace

Reaction: L-alanine + 3-oxo-3-phenylpropanoate = pyruvate + (S)-3-amino-3-phenylpropanoate
Mass and charge balanced.
Compounds:
- L-alanine (MNXM1105732; chebi:57972), C3H7NO2, charge 0, SMILES C[C@H]([NH3+])C(=O)[O-]
- 3-oxo-3-phenylpropanoate (MNXM3171; chebi:22731), C9H7O3, charge -1, SMILES O=C([O-])CC(=O)C1=CC=CC=C1
- pyruvate (MNXM23; chebi:15361), C3H3O3, charge -1, SMILES CC(=O)C(=O)[O-]
- (S)-3-amino-3-phenylpropanoate (MNXM97156; chebi:68506), C9H11NO2, charge 0, SMILES [NH3+][C@@H](CC(=O)[O-])C1=CC=CC=C1

The same reaction in each source database:
- Rhea 47324: (S)-3-amino-3-phenylpropanoate + pyruvate = 3-oxo-3-phenylpropanoate + L-alanine
